A compound

[Properties]
Formula: C21H21O8SR

[Reactions]
7,9,12-Decaketide intermediate 5 <=> this compound + 2 H2O (R09267, EC 4.2.1.-)
this compound <=> 12-Deoxyaklanonic acid (R09326)

[Pathways]
Biosynthesis of type II polyketide backbone (map01056)
Biosynthesis of type II polyketide products (map01057)
Metabolic pathways (map01100)
Biosynthesis of secondary metabolites (map01110)

The compound described above: 7,9,12-Decaketide intermediate 6
KEGG compound C18335

[Comment]
Generic compound in reaction hierarchy

[Cross-references]
PubChem: 124489009
